Pathway figure: The Photorespiratory Nitrogen Cycle showing the alternative route through tartronic semialdehyde
Paper: An engineered pathway for glyoxylate metabolism in tobacco plants aimed to avoid the release of ammonia in photorespiration. Josirley de FC Carvalho, et al. BMC Biotechnol. 2011;11:111-111. PMC3252329, Figure 1

Caption: The Photorespiratory Nitrogen Cycle showing the alternative route through tartronic semialdehyde. The ammonia produced in the conversion of glycine to serine passes out of the mitochondrion and is reassimilated (green pathway). The CO2 released in the mitochondrion escapes to the intercellular spaces. The red pathway represents the intended short-circuit in the photorespiratory cycle by the bacterial enzymes gcl and hyi. Figure adapted from Wingler et al. [] and Keys et al. []. (Glu: Glutamate; Gln: Glutamine; 2OG: 2-oxoglutarate; OAA: oxaloacetate; TSA tartronic semialdehyde).
